# Pentan-2-one
KEGG compound C01949
Also called: 2-Pentanone; Methyl propyl ketone

[Properties]
Formula: C5H10O
Exact mass: 86.0732
Mol weight: 86.13

[Reactions]
Nonane-4,6-dione + H2O <=> Pentan-2-one + Butanoic acid (R03781, EC 3.7.1.7)

[Classification]
Lipids > FA  Fatty acyls > FA12 Oxygenated hydrocarbons

[Cross-references]
CAS: 107-87-9
PubChem: 5052
LIPIDMAPS: LMFA12000003
PDB-CCD: PNH[PDBj]
NIKKAJI: J5.065B
